AMER2 (Homo sapiens): relations recorded in Comparative Toxicogenomics Database
Pathway Commons computed the links between genes from records about chemicals. Many just mean that two genes share a chemical or a treatment in the cited papers.

AMER2 has its expression controlled by NOG [PMID 27188386].
AMER2 is affected by 17beta-estradiol [PMID 31614463]; Indeno[1,2,3-cd]pyrene [PMID 32251684]; benzo[a]pyrene [PMID 27901495]; bis(2-ethylhexyl) phthalate [PMID 31163220]; dorsomorphin [PMID 27188386]; mercury dibromide [PMID 26272509, 27188386]; panobinostat [PMID 26272509, 27188386]; paracetamol [PMID 26690555]; picene [PMID 32251684]; trichostatin A [PMID 24935251, 26272509, 27188386]; triclosan [PMID 30510588]; valproic acid [PMID 23179753, 24383497, 26272509, 27188386, 28001369, 29154799]; vorinostat [PMID 26272509, 27188386].